Nitric oxide reduction in Escherichia coli O17:K52:H18 (strain UMN026 / ExPEC)

Class: Nitrogen metabolism

Member: Anaerobic nitric oxide reductase transcription regulator NorR, gene norR (ECUMN_3030), UniProt B7N6T9
  Function: Required for the expression of anaerobic nitric oxide (NO) reductase, acts as a transcriptional activator for at least the norVW operon. Activation also requires sigma-54.
  Evidence for the pathway: by sequence model
Member: Nitric oxide reductase FlRd-NAD(+) reductase, gene norW (ECUMN_3032), UniProt B7N6U1, EC 1.18.1.-
  2 reduced [nitric oxide reductase rubredoxin domain] + NAD(+) + H(+) = 2 oxidized [nitric oxide reductase rubredoxin domain] + NADH [RHEA:42960]
  Cofactors: FAD
  Location: Cytoplasm
  Evidence for the pathway: by sequence model
